(6Z,9Z,12Z,15Z,18Z)-3-Hydroxytetracosapenta-6,9,12,15,18-enoyl-CoA (cpd15094) in ModelSEED biochemistry

formula C45H68N7O18P3S, charge -4, mass 1120.0; SMILES CCCCC/C=C\C/C=C\C/C=C\C/C=C\C/C=C\CCC(O)CC(=O)SCCNC(=O)CCNC(=O)[C@H](O)C(C)(C)COP(=O)([O-])OP(=O)([O-])OC[C@H]1O[C@@H](n2cnc3c(N)ncnc32)[C@H](O)[C@@H]1OP(=O)([O-])[O-]; InChIKey NNEPPYNERZEJEE-PJAVOEQDSA-J

KEGG C16388

Consumed in:
- (6Z,9Z,12Z,15Z,18Z)-3-Hydroxytetracosapenta-6,9,12,15,18-enoyl-CoA <=> H2O + (2E,6Z,9Z,12Z,15Z,18Z)-Tetracosahexa-2,6,9,12,15,18-enoyl-CoA (rxn07741, EC 4.2.1.-)
- NAD + (6Z,9Z,12Z,15Z,18Z)-3-Hydroxytetracosapenta-6,9,12,15,18-enoyl-CoA <=> NADH + H+ + (6Z,9Z,12Z,15Z,18Z)-3-Oxotetracosapenta-6,9,12,15,18-enoyl-CoA (rxn07742, EC 1.1.1.211)